Pathway: L-serine biosynthesis
Organism: Syntrophobacter fumaroxidans (strain DSM 10017 / MPOB)

Class: Amino-acid biosynthesis

Sub-pathway: L-serine from 3-phospho-D-glycerate
Step 2 of 3: Phosphoserine aminotransferase, gene serC (Sfum_2083), UniProt A0LK14, EC 2.6.1.52
  O-phospho-L-serine + 2-oxoglutarate = 3-phosphooxypyruvate + L-glutamate [RHEA:14329]
  4-(phosphooxy)-L-threonine + 2-oxoglutarate = (R)-3-hydroxy-2-oxo-4-phosphooxybutanoate + L-glutamate [RHEA:16573]
  Cofactors: pyridoxal 5'-phosphate
  Location: Cytoplasm
  Evidence for the pathway: by sequence model
